Mechanism of fucoidan against lung cancer migration
Antimetastatic effect of fucoidan against non-small cell lung cancer by suppressing non-receptor tyrosine kinase and extracellular signal-related kinase pathway. Nareenath Muneerungsee, et al. Nutr Res Pract. 2023 Oct;17(5):844-854. PMC10522815, F6

FAK, focal adhesion kinase; ERK1/2, extracellular signal-related kinase 1 and 2.

Text mining of the figure suggests these Homo sapiens genes: AIMP2, CRK, MAPK14, MAPK1, GRAP2, AHSA1, POLDIP2, MAPK11, MAPK12, MAPK13, MAPK3, PTK2, SRC, FGR, FYN, YES1, RAC1, RNASE1
